2-C-methyl-D-erythritol 4-phosphate cytidylyltransferas (2-C-methyl-D-erythritol 4-phosphate cytidylyltransferase, ispD, UniProt Q46893)

Organism: Escherichia coli K-12
Cofactors: Magnesium
EC: 2.7.7.60
Copies in the complex: 2

Reactions it takes part in:
2-C-methyl-D-erythritol 4-phosphate cytidylyltransferase => 2-C-methyl-D-erythritol 4-phosphate cytidylyltransferas

Function:
Catalyzes the formation of 4-diphosphocytidyl-2-C-methyl-D-erythritol from CTP and 2-C-methyl-D-erythritol 4-phosphate (MEP)